Pathway figure: Factor XI Antisense Oligonucleotide for Prevention of Venous Thrombosis
Paper: Factor XI Antisense Oligonucleotide for Prevention of Venous Thrombosis. Harry R. Büller, et al. N Engl J Med. 2015 Jan 15;372(3):232-240. PMC4367537, F1

Caption: FXI-ASO (ISIS 416858) is a factor XI (FXI)–targeted second-generation antisense oligonucleotide. Tissue damage after surgery exposes tissue factor and results in the release of DNA, RNA, and inorganic polyphosphate from damaged cells and from activated platelets and neutrophils. Tissue factor binds factor VIIa and initiates the extrinsic pathway of coagulation, whereas DNA, RNA, and polyphosphate activate factor XII and initiate the intrinsic pathway of coagulation. Factor XI–targeted antisense oligonucleotide attenuates the intrinsic pathway by binding to factor XI messenger RNA (mRNA) in the liver, which results in ribonuclease H1 (RNase H1)–mediated degradation of FXI messenger RNA, thereby preventing protein synthesis and reducing circulating FXI levels.
